Regulon: hipB regulon
Organism: Escherichia coli str. K-12 substr. MG1655
Source: Abasy Atlas
Regulator gene: b1508, antitoxin/DNA-binding transcriptional repressor HipB

Activated targets (1):
- HipAB: strong evidence

Repressed targets (6):
- hipA (b1507), serine/threonine kinase HipA: strong evidence
- hipB (b1508), HipB: strong evidence
- mazE (b2783), MazE antitoxin of the MazF-MazE toxin-antitoxin system: strong evidence
- mazF (b2782), MazF toxin of the MazF-MazE toxin-antitoxin system that exhibits ribonuclease activity: strong evidence
- fadH (b3081), 2,4-dienoyl-CoA reductase: strong evidence
- relA (b2784), GDP pyrophosphokinase/GTP pyrophosphokinase: strong evidence
